Pathway for the synthesis of bile acids
Nuclear Receptor Controlof Enterohepatic Circulation. Frank J. Gonzalez. Compr Physiol. 2012 Oct;2(4):2811-2828. PMC6608752, Figure 2

Pathway for the synthesis of bile acids. Neutral pathway: cholesterol is converted to 7α-hydroxycholesterol (I) by CYP7A1, the rate-limiting enzyme in cholesterol degradation in the major neutral pathway of bile acid synthesis. 7α-Hydroxycholesterol is reduced to 7α-hydroxy-4-cholesten-3-one (II), which is metabolized to 7α,12,-dihydroxy-4-cholesten-3-one (III) by CYP12A1 or reduced to 5β-cholestane-3α,7α-diol (VII). 7α,12,-Dihydroxy-4-cholesten-3-one is oxidized to 5β-cholestane-3α,7α,12,-triol (IV), and 5β-cholestane-3α,7α-diol is oxidized by CYP27A1 to 3α,7α-dihydroxy-5β-cholestanoic acid (VIII), which is then metabolized to the terminal metabolite chenodeoxycholic acid (IX) through a demethylation reaction. 5β-Cholestane-3α,7α,12,-triol is also oxidized to 3α,7α,12,-trihydroxy-5β-cholestanoic acid (V) by CYP27A1, which is converted to the terminal metabolite cholic acid (VI) by a demethylation reaction. Acidic pathway: cholesterol is also converted to 27-hydroxycholesterol (X) and 3β-hydroxy-5-cholestenoic acid (XI) by CYP27A1 in the minor acidic pathway. 3β-Hydroxy-5-cholestenoic acid is metabolized to 3β,7α-hydroxy-5-cholestenoic acid (XII) by CYP7B1. A series of reactions converts 3β,7α-hydroxy-5-cholestenoic acid to chenodeoxycholic acid (IX). The author thanks Fei Li for making this figure.

Automatic matches of the figure's words to Mus musculus gene names (unchecked): Cyp27a1, Cyp7b1, oh
